linc-epb41l4a (ZFIN:ZDB-LINCRNAG-170627-7)
Organism: Danio rerio
Type: Gene Ontology causal activity model

Annotated activities:
- linc-epb41l4a acts causally upstream of or within locomotory exploration behavior [mutant phenotype: PMID 29483647]